# Beclometasone dipropionate
Organism: Homo sapiens

Receptors in cell-cell communication lists:
- NR3C1 (Glucocorticoid receptor): listed by MetaLinksDB; metabolite binding; score 884; metabolite activation